Macrophages in fracture healing
Macrophages in osteoporotic fractures: from immunometabolic mechanisms to precision therapeutic approaches. Jiahui Xing, et al. Front Endocrinol (Lausanne). 2025 Nov 21;16(NA). PMC12678120, F3

Macrophages in fracture healing. This figure depicts the changes and roles of macrophages during fracture healing, highlighting the metabolic reprogramming changes and contrasting with the characteristics of macrophages in the healing process of OPF. Pyr, Pyruvic acid; TCA, Tricarboxylic acid cycle; SUCC, Succinic acid; BMSCs, Bone marrow stromal cells; OPF, Osteoporotic fractures; PPP, Pentose phosphate pathway; MAR1, Macrophage scavenger receptor 1; Fas, Fatty acid; FAO, Fatty acid oxidation; OXPHOS, Oxidative phosphorylation; OBs, Bsteoblast

Possible Homo sapiens genes, matched automatically to the figure's text: MTOR, CCL2, NLRP3, STAT6, FAS
